Organism: Mus musculus

Receptors in cell-cell communication lists:
Rxfp1 (Relaxin receptor 1): listed by Yuzwa 2016
Rxfp2 (Relaxin receptor 2): listed by Yuzwa 2016

Ligand: RLN2